ADP-dependent phosphofructokinase/glucokinase
KEGG ortholog K00918
Symbol: pfkC
EC: 2.7.1.146, 2.7.1.147

Reactions catalysed:
  ADP + D-Fructose 6-phosphate <=> AMP + D-Fructose 1,6-bisphosphate (R05805)
  beta-D-Fructose 6-phosphate + ADP <=> beta-D-Fructose 1,6-bisphosphate + AMP (R09084)
  alpha-D-Glucose + ADP <=> alpha-D-Glucose 6-phosphate + AMP (R09085)
  beta-D-Glucose + ADP <=> beta-D-Glucose 6-phosphate + AMP (R09086)

Pathways:
  Glycolysis / Gluconeogenesis (map00010)
  Pentose phosphate pathway (map00030)
  Methane metabolism (map00680)
  Metabolic pathways (map01100)
  Biosynthesis of secondary metabolites (map01110)
  Microbial metabolism in diverse environments (map01120)
  Carbon metabolism (map01200)
  Biosynthesis of amino acids (map01230)

Modules:
  Glycolysis (Embden-Meyerhof pathway), glucose => pyruvate (M00001)

Functional classification:
  Enzymes > 2. Transferases > 2.7  Transferring phosphorus-containing groups > 2.7.1  Phosphotransferases with an alcohol group as acceptor > 2.7.1.146  ADP-specific phosphofructokinase
  Enzymes > 2. Transferases > 2.7  Transferring phosphorus-containing groups > 2.7.1  Phosphotransferases with an alcohol group as acceptor > 2.7.1.147  ADP-specific glucose/glucosamine kinase

Cross-references:
  COG: COG4809
  GO: 0043844 0043843

References:
  Verhees CH et al. The unique features of glycolytic pathways in Archaea. Biochem J 375:231-46 (2003) doi:10.1042/BJ20021472
  Sakuraba H et al. ADP-dependent glucokinase/phosphofructokinase, a novel bifunctional enzyme from the hyperthermophilic archaeon Methanococcus jannaschii. J Biol Chem 277:12495-8 (2002) doi:10.1074/jbc.C200059200
